L-leucine degradation in Glycine max (Soybean) (Glycine hispida)

Class: Amino-acid degradation

Sub-pathway: (S)-3-hydroxy-3-methylglutaryl-CoA from 3-isovaleryl-CoA
Step 2 of 3: Methylcrotonoyl-CoA carboxylase subunit alpha, mitochondrial, gene MCCA, UniProt Q42777, EC 6.4.1.4
  3-methylbut-2-enoyl-CoA + hydrogencarbonate + ATP = 3-methyl-(2E)-glutaconyl-CoA + ADP + phosphate + H(+) [RHEA:13589]
  Cofactors: biotin, Mn(2+)
  Location: Mitochondrion matrix
  Function: Biotin-attachment subunit of the 3-methylcrotonyl-CoA carboxylase, an enzyme that catalyzes the conversion of 3-methylcrotonyl-CoA to 3-methylglutaconyl-CoA, a critical step for leucine and isovaleric acid catabolism.
